Relations of Homo sapiens ECI1 in Recon X, through Pathway Commons
These relations were computed from reaction records, so a cited paper may support only one of the underlying steps.

ECI1 catalyses a step that follows the step catalysed by ACAA2 [PMID 7923814, 9568246, 9920399, 10407780, 20195903, 20490924]; ACADL [PMID 7775433, 8973539, 10407780, 11356167]; ACADM [PMID 20195903, 20490924]; ACADVL [PMID 20195903, 20490924]; ACOX1 [PMID 7775433, 8973539, 10407780, 11356164, 11356167]; ALDH1B1 [PMID 7775433, 11356164, 12654921]; ALDH2 [PMID 7775433, 11356164, 12654921]; ALDH3A2 [PMID 7775433, 11356164, 12654921]; ALDH7A1 [PMID 7775433, 11356164, 12654921]; ALDH9A1 [PMID 7775433, 11356164, 12654921]; DECR1 [PMID 7775433, 7818482, 10407780]; ECH1 [PMID 7775433, 10407780]; ECHS1 [PMID 7775433, 7923814, 9568246, 9920399, 10407780, 20195903 and 1 more]; HADH [PMID 7775433, 11356164, 20195903, 20490924]; HADHB [PMID 7775433, 7923814, 9568246, 9920399, 10407780, 20195903 and 1 more]; HSD17B10 [PMID 7775433, 11356164]; HSD17B4 [PMID 7775433, 11356164]; LEFTY1 [PMID 8012501, 8188243, 15351645]; MPST [PMID 12654921, 15351645]; PYCR1 [PMID 8012501, 8188243, 15351645]; PYCR2 [PMID 8012501, 8188243, 15351645]; PYCR3 [PMID 8012501, 8188243, 15351645]; TUBA8 [PMID 7775433, 7923814, 9568246, 9920399, 10407780, 11356164].
ECI1 catalyses a step that precedes the step catalysed by ACAA2 [PMID 7775433, 7923814, 9568246, 9920399, 10407780, 11356164 and 2 more]; ACADL [PMID 7775433, 8973539, 10407780, 11356167]; ACADVL [PMID 20195903, 20490924]; ACOX1 [PMID 7775433, 8973539, 10407780, 11356167]; ALDH1B1 [PMID 7775433, 11356164, 12654921]; ALDH2 [PMID 7775433, 11356164, 12654921]; ALDH3A2 [PMID 7775433, 11356164, 12654921]; ALDH7A1 [PMID 7775433, 11356164, 12654921]; ALDH9A1 [PMID 7775433, 11356164, 12654921]; DECR1 [PMID 7775433, 10407780]; ECH1 [PMID 7775433, 10407780]; ECHS1 [PMID 1121275, 7775433, 7923814, 9568246, 9920399, 10407780 and 4 more]; ECI2 [PMID 7775433, 11356164]; HADH [PMID 7775433, 11356164, 20195903, 20490924]; HADHB [PMID 7775433, 7923814, 9568246, 9920399, 10407780, 20195903 and 1 more]; HSD17B10 [PMID 7775433, 11356164]; HSD17B4 [PMID 7775433, 8902629, 9089413, 11356164]; LEFTY1 [PMID 8012501, 8188243, 15351645]; MPST [PMID 12654921, 15351645]; PYCR1 [PMID 8012501, 8188243, 15351645]; PYCR2 [PMID 8012501, 8188243, 15351645]; PYCR3 [PMID 8012501, 8188243, 15351645]; TUBA8 [PMID 7775433, 7923814, 9568246, 9920399, 10407780, 11356164].
ECI1 controls consumption of (2-trans,6-cis)-dodeca-2,6-dienoyl-CoA [PMID 10407780]; (3Z,6Z)-dodecadienoyl-CoA [PMID 10407780]; cis-dodec-3-enoyl-CoA(4-) [PMID 15351645]; trans-dec-2-enoyl-CoA(4-) [PMID 7775433, 11356164]; trans-dec-3-enoyl-CoA [PMID 7775433, 11356164]; trans-dodec-2-enoyl-CoA(4-) [PMID 15351645].
ECI1 controls production of (2-trans,6-cis)-dodeca-2,6-dienoyl-CoA [PMID 10407780]; (3Z,6Z)-dodecadienoyl-CoA [PMID 10407780]; cis-dodec-3-enoyl-CoA(4-) [PMID 15351645]; trans-dec-2-enoyl-CoA(4-) [PMID 7775433, 11356164]; trans-dec-3-enoyl-CoA [PMID 7775433, 11356164]; trans-dodec-2-enoyl-CoA(4-) [PMID 15351645]; trans-hex-2-enoyl-CoA.